A Summary of Metabolic Pathways Relating to the CACCarbons derived from amino acids contribute to citric acid cycle (CAC) flux (anaplerosis), reducing NAD+ to NADH and ultimately yielding ATP
Fumarate Is Cardioprotective via Activation of the Nrf2 Antioxidant Pathway. Houman Ashrafian, et al. Cell Metab. 2012 Mar 7;15(3):361-371. PMC3314920, F1

A Summary of Metabolic Pathways Relating to the CACCarbons derived from amino acids contribute to citric acid cycle (CAC) flux (anaplerosis), reducing NAD+ to NADH and ultimately yielding ATP. To maintain this energy-yielding flow, especially in the context of CAC interruption and during hypoxia/ischemia, carbon moieties must exit the CAC, e.g., through succinate and succinyl CoA.
